Caption: Reconstruction of the lignin biosynthetic pathway and expression profiles of key enzyme-coding genes during glume development. The lignin biosynthetic pathway was reconstructed to illustrate the sequential enzymatic reactions from L-phenylalanine to the major lignin monomers. Key enzymes include PAL (Phenylalanine ammonia-lyase), C4H (Cinnamate-4-hydroxylase), 4CL (4-coumarate: CoA ligase), C3H (p-coumarate 3-hydroxylase), C3′H (p-coumaroyl shikimate 3′-hydroxylase), HCT (Hydroxycinnamoyl-CoA: shikimate/quinate hydroxycinnamoyl transferase), CSE (Caffeoyl shikimate esterase), CCR (Cinnamoyl-CoA reductase), COMT (Caffeic acid O-methyltransferase), CCoAOMT (Caffeoyl-CoA O-methyltransferase), F5H (Ferulate 5-hydroxylase), and CAD (Cinnamyl alcohol dehydrogenase). Arrows indicate the reaction direction.Colored heatmaps adjacent to each enzyme denote normalized expression levels across three developmental stages (0, 5, and 10 days post-heading) in tenacious glume wheat (Syn-SAU-93) and mutant. The color gradient (blue–white–red) represents relative expression intensity from low to high
Paper: A regulatory network underlying glume hardness revealed by transcriptomic analysis of an ems-induced mutant in synthetic hexaploid wheat. Xin Liu, et al. BMC Genomics. 2026;27(NA). PMC13126700, F6
Pathway figure: Reconstruction of the lignin biosynthetic pathway and expression profiles of key enzyme-coding genes during glume development
